Candidate Homo sapiens genes, from OCR of the figure and alias matching: RPL28, MAP2

Caption: A schematic illustration of the major pathways involved in the unique response of ADY5 to sub-optimal growth temperature (12 °C). Under anaerobic conditions, the TCA pathway operates as an oxidative branch and a reductive branch. Broken grey lines represent the point at which the cycle may be interrupted. The precise step of interruption in yeast cells is not yet identified. The proteins are highlighted in green (upregulated) or red (downregulated), indicating their enhancement or repression compared to the levels observed at control temperature (30 °C). In this figure are represented only the proteins significantly altered exclusively in ADY5 strain. The proteins common to other strains were not represented.
Paper: Differential proteomic analysis by SWATH-MS unravels the most dominant mechanisms underlying yeast adaptation to non-optimal temperatures under anaerobic conditions. Tânia Pinheiro, et al. Sci Rep. 2020;10:22329. PMC7749138, F6
Pathway figure: Schematic illustration of the major pathways involved in the unique response of ADY5 to sub-optimal growth temperature (12 °C)
